Text mining of the figure suggests these Homo sapiens genes: USP7, HDAC3, ATXN1

Caption: (A) Interactions found in polyQ-containing ID hub proteins located in both cytoplasm and nucleus using protein interaction annotation of HPRD. Direction of arrow indicates the protein interaction annotation used (i.e., “A → B” depicts that the HPRD annotation for protein interactors of protein A includes protein B; double-headed arrow depicts PPIs found in both proteins). Red and blue boxes indicate polymorphic and monomorphic in polyQ repeat length, respectively. (B) Ataxin-1 and USP7 participate in the same signaling pathway
Paper: Splicing Modulators Are Involved in Human Polyglutamine Diversification via Protein Complexes Shuttling between Nucleus and Cytoplasm. Makoto K. Shimada, et al. Int J Mol Sci. 2023 Jun;24(11). PMC10253306, F2
Pathway figure: Interactions found in polyQ-containing ID hub proteins located in both cytoplasm and nucleus using protein interaction annotation of HPRD
